Complex: GBAF (SWI/SNF) ATP-dependent chromatin remodeling complex, ACTL6B-BICRA-SMARCA4 variant
Organism: Homo sapiens
Complex Portal accession: CPX-4225
Also called: GBAF complex; non-canonical SWI/SNF complex; non-canonical BAF complex; mammalian SWI/SNF complex; GBAF ATP-dependent chromatin remodeling complex; SWI/SNF ATP-dependent chromatin remodelling complex; GBAF chromatin remodeling complex; SWI/SNF complex; SWItch/Sucrose Non-Fermentable complex; BAF complex; BRG1-associated factors complex; mSWI/SNF complex; GLTSCR1-containing chromatin remodeling complex; ncBAF complex; non-canonical BRD9-containing BAF chromatin remodeling complex

An ATP-dependent chromatin remodeling complex that is predominately recruited to CTCF (P49711), KLF4 (O43474) and Sp5-dependent targets sites, promoters and enhancers, depending on cell type. Targeted to chromatin, especially to H3K27ac, H3K4me1 and H3K4me3 markers, via by the bromo domain of its BRD9 subunit. Recruitment may be aided by BRD4 (O60885), especially in embryonic stem cells (ESC). Acts predominantly as a transcriptional activator that regulates tissue development, cell differentiation and cell proliferation and maintains naive pluripotency in ESC. Mutation is several subunits are linked to various cancers. SS18-SSX fusion gene is a hallmark for synovial sarcoma and malignant rhabdoid tumour.

Properties: The SWI/SNF complexes have been reported as consisting of 8 to 14 subunits. It is likely that the two ATPases, SMARCA4/BRG1 and SMARCA2/BRM, do not co-occur in the same complex. It is unclear if the 3 BCL7 protein occur in the same complex or form further variants. May contain 2 instances of subunit SMARCC1. Closely related to BICRAL (GLTSCR1L) variant (CPX-4226). Distinguished from the canonical SWI/SNF complexes by the inclusion of BCL7A/B/C, BICRA, BRD9 and SS18 and lack of canonical core subunits ARID1A/B (O14497/Q8NFD5), DPF2 (Q92785), SMARCB1 (Q12824), or SMARCE1 (Q969G3).

Gene Ontology: positive regulation of cell population proliferation (GO:0008284); GBAF complex (GO:0140288); chromatin remodeling (GO:0006338); ATPase activity (GO:0016887); chromatin (GO:0000785); ATP binding (GO:0005524); negative regulation of cell differentiation (GO:0045596); regulation of transcription from RNA polymerase II promoter (GO:0006357); positive regulation of stem cell population maintenance (GO:1902459); ATPase-dependent chromatin remodeler activity (GO:0140658)

Components:
- ACTL6B (Actin-like protein 6B, UniProt O94805)
- SMARCA4 (SWI/SNF-related matrix-associated actin-dependent regulator of chromatin subfamily A member 4, UniProt P51532)
- ACTB (Actin, cytoplasmic 1, UniProt P60709)
- SS18 (Protein SSXT, UniProt Q15532)
- BCL7A (B-cell CLL/lymphoma 7 protein family member A, UniProt Q4VC05)
- BCL7C (B-cell CLL/lymphoma 7 protein family member C, UniProt Q8WUZ0)
- SMARCC1 (SWI/SNF complex subunit SMARCC1, UniProt Q92922)
- SMARCD1 (SWI/SNF-related matrix-associated actin-dependent regulator of chromatin subfamily D member 1, UniProt Q96GM5)
- BCL7B (B-cell CLL/lymphoma 7 protein family member B, UniProt Q9BQE9)
- BRD9 (Bromodomain-containing protein 9, UniProt Q9H8M2)
- BICRA (BRD4-interacting chromatin-remodeling complex-associated protein, UniProt Q9NZM4)

Disease: Malignant rhabdoid tumour (MRT) [EFO:0005701]: a very aggressive form of tumour originally described as a variant of Wilms tumour, which is primarily a kidney tumour that occurs mainly in children.; Synovial sarcoma [EFO:0001376]: A malignant neoplasm characterized by the chromosomal translocation t(X;18)(p11;q11). It can occur at any age, but mainly affects young adults, more commonly males. Although any site can be affected, the vast majority of the cases arise in the deep soft tissues of extremities, especially around the knee. Microscopically, synovial sarcoma is classified as monophasic (with a spindle or epithelial cell component) or biphasic (with both spindle and epithelial cell components). Synovial sarcomas can recur or metastasize to the lungs, bones, and lymph nodes.; Cancer [MONDO:0004992]: a variety of mutations in several subunits can cause a wide range of cancers. Mutations in the BGM homologue BRG1 (P51532) are particularly linked to tumorigenesis.
EC: 3.6.4
Evidence: biological system reconstruction evidence based on inference from background scientific knowledge used in manual assertion (ECO:0005547)
References: PMID PPR59167, PMID 11790558, PMID 23644491, PMID 9843504, PMID 28408647, PMID 30397315, PMID 12620226, PMID 29374058, PMID 30510198